MNXR117817: reaction in the MetaNetX namespace

Reaction: (E)-phenylacetaldehyde oxime (MNXM1108058) = N-benzylformamide (MNXM3065)
Mass and charge balanced.
Compounds:
- (E)-phenylacetaldehyde oxime (MNXM1108058; chebi:47793), C8H9NO, charge 0, SMILES O/N=C/CC1=CC=CC=C1
- N-benzylformamide (MNXM3065; chebi:41117), C8H9NO, charge 0, SMILES O=CNCC1=CC=CC=C1

The same reaction in each source database:
- MetaCyc RXN-12949: (E)-phenylacetaldehyde oxime => N-benzylformamide
